Organism: Escherichia coli K-12 MG1655
Location: Cell inner membrane; Multi-pass membrane protein
General function: Involved in ion channel activity
Specific function: Proton-coupled chloride transporter. Functions as antiport system and exchanges two chloride ions for 1 proton. Probably acts as an electrical shunt for an outwardly-directed proton pump that is linked to amino acid decarboxylation, as part of the extreme acid resistance (XAR) response

Metabolites:
Chloride; Hydrogen (gas)

Gene Ontology:
Component: cell part; membrane
Function: anion channel activity; chloride channel activity; ion channel activity; ion transmembrane transporter activity; substrate-specific transmembrane transporter activity; transmembrane transporter activity; transporter activity; voltage-gated chloride channel activity
Process: anion transport; chloride transport; establishment of localization; inorganic anion transport; ion transport; transmembrane transport; transport

References:
PMID 19376874

Protein: H(+)/Cl(-) exchange transporter ClcA (clcA, BWG_0148, UniProt C4ZRP8)